Caption: Overview of the proposed biosynthetic pathway of Terpenoids in S. miltiorrhiza. Graphs inside the pathway indicate the expression levels of the corresponding pathway proteins in hairy roots (the y-axis presents relative expression level; data represent means from three independent biological replicates) under different growth time points and elicitation time. Upregulated proteins are indicated in red and yellow ones did not present significant changes. Proteins in black were not identify in the analysis. The asterisk indicates significant differences at ***p ≤ 0.001, **p ≤ 0.01 and *p ≤ 0.05 using one sample T-test analysis. Abbreviations: AACT, acetyl-CoA C-acetyltransferase; CDP-ME, 4-(cytidine 5′-diphospho)-2-C-methyl-D-erythritol; CDP-MEP, 2-phospho-4-(cytidine 5′-diphospho)- 2-C-methyl-D-erythritol; CMK, 4-(cytidine 5′-diphospho)-2-C-methyl-D-erythritol kinase; DMAPP, dimethylallyl diphosphate; DXP, 1-deoxy-D-xylulose 5-phosphate; DXR, 1-deoxy-D-xylulose 5-phosphate reductoisomerase; DXS, 1-deoxy-D-xylulose 5-phosphate synthase; FPP, farnesyl diphosphate; FPPS, farnesyl diphosphate synthase; G3P, glyceraldehyde 3-phosphate; GA, gibberellin; GGPP, geranylgeranyl diphosphate; GGPPS, geranylgeranyl diphosphate synthase; GPP, geranyl diphosphate; GPPS, geranyl diphosphate synthase; HDR, 4-hydroxy-3-methylbut-2-enyl diphosphate reductase; HDS, 4-hydroxy-3-methylbut-2-enyl diphosphate synthase; HMBPP, 4-hydroxy-3-methylbut-2-enyl diphosphate; HMG-CoA, 3-Hydroxy-3-methylglutaryl-CoA; HMGR, hydroxymethylglutaryl-CoA reductase; HMGS, hydroxymethylglutaryl-CoA synthase; IPI, isopentenyl diphosphate isomerase; IPP, isopentenyl diphosphate; MCT, 2-C-methyl-D-erythritol 4-phosphate cytidylyltransferase; MDC, mevalonate pyrophosphate decarboxylase; MDS, 2-C-methyl-D-erythritol 2,4-cyclodiphosphate synthase; cMEPP, 2-C-methyl-D-erythritol 2,4-cyclodiphosphate; MEP, 2-C-methyl-D-erythritol 4-phosphate; MK, mevalonate kinase; MVA, mevalonate; MVAP, mevalonate-5-phosphate; MVAPP, mevalonate-5- diphosphate; PMK, 5-phosphomevalonate kinase.
Paper: Proteomic analysis reveals novel insights into tanshinones biosynthesis in Salvia miltiorrhiza hairy roots. Angela Contreras, et al. Sci Rep. 2019;9:5768. PMC6453882, F4
Pathway figure: Overview of the proposed biosynthetic pathway of Terpenoids in S
